Reaction: beta-D-galactose + 3,5-dinitrophenol = 3,5-Dinitrophenyl-beta-D-galactopyranoside + H2O
Not balanced or not checked.

The same reaction in each source database:
- SABIO-RK: H2O + 3,5-Dinitrophenyl-beta-D-galactopyranoside = beta-D-Galactose + 3,5-Dinitrophenol

Names: beta-galactosidase
EC numbers: 3.2.1.23 (beta-galactosidase)
Source identifiers: SABIO-RK 9931
MetaNetX MNXR134122
